Target: SP3
Organism: Homo sapiens
Identifier: Q02447
Protein name: Transcription factor Sp3

Regulation collected from pathway and interaction resources:
- WHR1 (Winged helix repair factor 1) acts on SP3 [HPRD, PhosphoPoint, SPIKE; PMID 14667819, 17145710]
- MAPK1 (Mitogen-activated protein kinase 1) activates SP3 [HPRD, PhosphoSite, SIGNOR, iPTMnet, phosphoELM; PMID 17685427]
- MAPK3 (Mitogen-activated protein kinase 3) activates SP3 [HPRD, PhosphoSite, SIGNOR, iPTMnet, phosphoELM; PMID 17685427]
- PPP1CA (Serine/threonine-protein phosphatase PP1-alpha catalytic subunit) inhibits SP3 [SIGNOR; PMID 12684058]
- RB1 (Retinoblastoma-associated protein) activates SP3 [HPRD, Wang; PMID 7732011]
- SUMO1 (Small ubiquitin-related modifier 1) acts on SP3 [HPRD, HPRD-phos; PMID 12419227]
- UBE2I (SUMO-conjugating enzyme UBC9) acts on SP3 [HPRD, HPRD-phos; PMID 12419227]
- Signalling regulators without a cited paper, each activates SP3: NFATC1 [Wang]
- SP1 (Transcription factor Sp1) induces transcription of SP3 [ARACNe-GTEx, DoRothEA-A, ExTRI, ORegAnno, PAZAR, TRRUST, DoRothEA confidence A; PMID 10485470, 11432740, 11517158, 12509426, 12554796, 12888570, 14608051, 15118068, 15475466, 15816857, 15857802, 16024108, 16617124, 16806531, 18006846, 18342022, 21604172, 8862423, 9632663]
- MYB (Transcriptional activator Myb) induces transcription of SP3 [ExTRI, TFactS, TRRUST, DoRothEA confidence A; PMID 16024108, 18342022]
- AR (Androgen receptor) regulates transcription of SP3 [HTRIdb; PMID 20610535]
- E2F1 (Transcription factor E2F1) represses transcription of SP3 [ExTRI, NTNU.Curated, PAZAR, ReMap, TFactS, DoRothEA confidence A; PMID 18342022]
- EGR1 (Early growth response protein 1) regulates transcription of SP3 [PAZAR, ReMap, DoRothEA confidence B; PMID 20690147]
- FOS (Protein c-Fos) induces transcription of SP3 [PAZAR, TFactS, DoRothEA confidence A; PMID 18342022]
- FOSB+JUN complex induces transcription of SP3 [ExTRI, TFactS; PMID 18342022]
- FOSB+JUNB complex induces transcription of SP3 [ExTRI, TFactS; PMID 18342022]
- FOSB+JUND complex induces transcription of SP3 [ExTRI, TFactS; PMID 18342022]
- FOSL1+JUN complex induces transcription of SP3 [ExTRI, TFactS; PMID 18342022]
- FOSL1+JUNB complex induces transcription of SP3 [ExTRI, TFactS; PMID 18342022]
- FOSL1+JUND complex induces transcription of SP3 [ExTRI, TFactS; PMID 18342022]
- FOSL2+JUN complex induces transcription of SP3 [ExTRI, TFactS; PMID 18342022]
- FOSL2+JUNB complex induces transcription of SP3 [ExTRI, TFactS; PMID 18342022]
- FOSL2+JUND complex induces transcription of SP3 [ExTRI, TFactS; PMID 18342022]
- FOS+JUN complex induces transcription of SP3 [ExTRI, TFactS; PMID 18342022]
- FOS+JUNB complex induces transcription of SP3 [ExTRI, TFactS; PMID 18342022]
- FOS+JUND complex induces transcription of SP3 [ExTRI, TFactS; PMID 18342022]
- JUN complex induces transcription of SP3 [ExTRI, TFactS; PMID 18342022]
- JUNB complex induces transcription of SP3 [ExTRI, TFactS; PMID 18342022]
- JUNB+JUND complex induces transcription of SP3 [ExTRI, TFactS; PMID 18342022]
- JUND complex induces transcription of SP3 [ExTRI, TFactS; PMID 18342022]
- JUN+JUNB complex induces transcription of SP3 [ExTRI, TFactS; PMID 18342022]
- JUN+JUND complex induces transcription of SP3 [ExTRI, TFactS; PMID 18342022]
- NF1 (Neurofibromin) regulates transcription of SP3 [TRRUST; PMID 18342022]
- NFYA (Nuclear transcription factor Y subunit alpha) induces transcription of SP3 [DoRothEA-A, ExTRI, ORegAnno, PAZAR, TRRUST, DoRothEA confidence A; PMID 16024108]
- NR3C1 (Glucocorticoid receptor) induces transcription of SP3 [ExTRI, NTNU.Curated; PMID 23512717]
- Transcription factors without a cited paper, each regulates transcription of SP3: ESR1 [PAZAR, RegNetwork, TRED, DoRothEA confidence A]
- hsa-miR-27a targets the mRNA of SP3 [miRTarBase; PMID 18006846, 20382698]
- hsa-miR-223-3p targets the mRNA of SP3 [miRTarBase; PMID 22080513]
- Small molecules without a cited paper, each acts on SP3: 31703 [CancerDrugsDB]
- Sumoylation at Lys52 by SUMO1 [HPRD; PMID 12419227]; UBE2I [HPRD; PMID 12419227]
- Phosphorylation at Ser73 by MAPK1 [HPRD, PhosphoSite, SIGNOR, phosphoELM; PMID 17685427]; MAPK3 [HPRD, PhosphoSite, SIGNOR, phosphoELM; PMID 17685427]
- Sumoylation at Lys483 by SUMO1 [HPRD; PMID 12419227]
- Binding partners, no direction known: ESR1 [HPRD, IntAct; PMID 10816575]; GABPA [HPRD, SPIKE; PMID 11237613]; HDAC2 [HPRD, Wang; PMID 12151407]; PIAS1 [HPRD, Lit-BM-17; PMID 12356736]

Intercellular roles and location: intracellular
NetPath pathways: Leptin